Pathway figure: Deep Coverage of Global Protein Expression and Phosphorylation in Breast Tumor Cell Lines using TMT 10-plex Isobaric Labeling.
Paper: Deep Coverage of Global Protein Expression and Phosphorylation in Breast Tumor Cell Lines using TMT 10-plex Isobaric Labeling. Fang-Ke Huang, et al. J Proteome Res. ;16(3):1121-1132. PMC5336479, F5
Text mining of the figure suggests these Homo sapiens genes: ERBB2, CDK2, RAB9A, IRS1, ERBB3, G6PD, IRS2, SHC1, PIK3R3, PRKCD, CDK16, ERBB4, GRB2, PDK1, AKT1, CDC42, MTOR, ELK1

Caption: (A) A volcano plot of the log2 ratio of the averages of Her2 positive cell line- derived pY-IP enriched phosphopeptide intensities to the corresponding averages from Her2 negative cell lines plotted against the adjusted p value (probability that the ratio being different from 1 is due to random chance). Phosphosites with adjusted p value less than 0.005 were denoted in red. Selected phosphosites were labeled with their gene names. (B) Ingenuity pathway analysis suggested the ErbB signaling pathway was highly enriched. Proteins with a higher phosphorylation level at any site in this pathway were highlighted in red.
